ANK3: innate immunity interactions
Curated in InnateDB. Organism: Homo sapiens.

RNF2 interacts with ANK3 (physical association). anti bait coimmunoprecipitation, epithelial cell, prostate gland, PMID 24457600; affinity chromatography technology, PMID 24457600